Mercaptoacetyl-Phe-Leu
KEGG compound C03292

Properties
  Formula: C17H24N2O4S
  Exact mass: 352.1457
  Mol weight: 352.4485

Cross-references
  PubChem: 6149
  ChEBI: 6765
  NIKKAJI: J2.741.522I
